MIG3 (SGD:S000000830)
Organism: Saccharomyces cerevisiae S288C
Type: Gene Ontology causal activity model

Annotated activities:
- MIG3 has DNA-binding transcription repressor activity, RNA polymerase II-specific [genetic interaction: PMID 9832517]
- MIG3 has RNA polymerase II cis-regulatory region sequence-specific DNA binding [direct assay: PMID 12239282]
- MIG3 acts in regulation of transcription by RNA polymerase II (happens during cellular response to glucose stimulus) [mutant phenotype: PMID 23275883]
- MIG3 acts in negative regulation of transcription by RNA polymerase II (part of DNA damage response) [mutant phenotype: PMID 19680226]
- MIG3 acts in DNA damage response [genetic interaction: PMID 14993292]
- MIG3 acts in response to ethanol [mutant phenotype: PMID 23275883]
- MIG3 acts in cellular response to UV [genetic interaction: PMID 19680226]
- MIG3 has sequence-specific DNA binding [high throughput direct assay: PMID 19158363]
- MIG3 has zinc ion binding [automatically integrated combinatorial: PMID 30358795]
Other statements:
- MIG3 (located in chromatin) [direct assay: PMID 19680226]